Target: ANKRD55
Organism: Homo sapiens
Identifier: Q3KP44
Protein name: Ankyrin repeat domain-containing protein 55

Regulation collected from pathway and interaction resources:
- AR (Androgen receptor) regulates transcription of ANKRD55 [HTRIdb; PMID 20610535]
- E2F4 (Transcription factor E2F4) regulates transcription of ANKRD55 [HTRIdb; PMID 17531812]
- FOXP3 (Forkhead box protein P3) regulates transcription of ANKRD55 [HTRIdb; PMID 20554955]

Intercellular roles and location: intracellular